Pargyline
KEGG compound C07414

Properties:
* Formula: C11H13N
* Exact mass: 159.1048
* Mol weight: 159.23

Comment:
* Same as: D08453

Cross-references:
* CAS: 555-57-7
* PubChem: 9618
* ChEBI: 7930
* NIKKAJI: J6.471H
